HSD17B10 (hydroxysteroid (17-beta) dehydrogenase 10)
Signalling relations curated in SPIKE. Organism: Homo sapiens.

- Interacts with: TRMT10C (IP) [PMID 18984158]; ATP6V0A4 (Y2H) [PMID 9338779]; APP (IP) [PMID 16189514]; H2AX (IP) [PMID 20000738]; SUMF1 [PMID 17446859]; RAPGEF4 (IP) [PMID 16713569]